Organism: Actinobacillus pleuropneumoniae serotype 3 (strain JL03)

Sub-pathway: CMP-3-deoxy-D-manno-octulosonate from 3-deoxy-D-manno-octulosonate and CTP
Step 1 of 1: 3-deoxy-manno-octulosonate cytidylyltransferase, gene kdsB (APJL_0085), UniProt B0BRZ1, EC 2.7.7.38
  3-deoxy-alpha-D-manno-oct-2-ulosonate + CTP = CMP-3-deoxy-beta-D-manno-octulosonate + diphosphate [RHEA:23448]
  Location: Cytoplasm
  Evidence for the pathway: by sequence model

Pathway: CMP-3-deoxy-D-manno-octulosonate biosynthesis (nucleotide-sugar biosynthesis) in Actinobacillus pleuropneumoniae serotype 3 (strain JL03).
